TMEM55B, transmembrane protein 55B (Macaca mulatta)
===================================================

Lipid-related gene in the LIPID MAPS Proteome Database (LMP014973). Gene ID 100428001. UniProt F6T137, H9G1L2.

Alternate names: transmembrane protein 55B;
Map Location: chromosome:7
GO component: integral component of membrane (IEA)
Domains: Transmembrane_protein_55A/B